Text mining of the figure suggests these Homo sapiens genes: TRAF4, LYN, SYK, SRC, CD36, MT-CO1

Caption: Platelet signaling pathways that trigger ROS production. Collagen binding to GPVI induces ROS production through two distinct Syk-dependent or/and Syk-independent pathways. In the former pathway, TRAF4 and the Src family kinase Lyn, associated with the cytoplasmic tail of GPVI, phosphorylates ITAM sequences activating Syk and PI3K. PI3K phosphorylation leads to (PLCγ2)-IP3/PKCs axis activation, which, in turn, induces NOX-mediated ROS production and Ca2+ mobilization. The increase in intracellular Ca2+ mediates PLA2 activation and the consequent production of ROS by COX1 during AA conversion in TXA2. TRAF4 and Lyn are involved also in the Syk-independent pathway, interacting with PKC and activating NOX. Thrombin-PAR1/PAR4 binding promotes NOX activation and ROS release in the extracellular microenvironment. In addition, sCD40L/CD40, ox-LDL/CD36 and TXA2/TP interactions trigger signaling pathway that result in NOX-mediated ROS production. (GPVI: glycoprotein VI; Syk: spleen tyrosine kinase; TRAF4 tumor nescrosis factor associated factor 4; ITAM: immunoreceptor tyrosine-based activation motif; PI3K: phosphatidylinositol 3-kinase; PLC: phospholipase Cγ2; IP3: inositol 1,4,5-trisphosphate; PKC: protein kinase C; NOX: NAPDH oxidase; PLA2: phospholipase A2; COX1: cyclooxygenase 1; AA: arachidonic acid; TXA2: thromboxane A2; PAR1/PAR4: protease activated receptors; sCD40L: soluble CD40 ligand; ox-LDL: oxidized low-density lipoprotein; TP: thromboxane receptor).
Paper: ROS in Platelet Biology: Functional Aspects and Methodological Insights. Elena Masselli, et al. Int J Mol Sci. 2020 Jul;21(14):4866. PMC7402354, Figure 2
Pathway figure: Platelet signaling pathways that trigger ROS production
